MNXR174717: monosaccharide-transporting ATPase

Reaction: H(+) (MNXM1) [side 1] + ADP (MNXM40333) [side 1] + L-glycero-alpha-D-manno-heptopyranose (MNXM59417) [side 1] + phosphate (MNXM9) [side 1] = ATP (MNXM3) [side 1] + L-glycero-alpha-D-manno-heptopyranose (MNXM59417) [side 2] + H2O (WATER) [side 1]
Mass and charge balanced. Transport between compartments.
Compounds:
- H(+) (MNXM1; mnx:PROTON), H, charge 1, SMILES [H+]
- ADP (MNXM40333; chebi:456216), C10H12N5O10P2, charge -3, SMILES NC1=NC=NC2=C1N=CN2[C@@H]1O[C@H](COP(=O)([O-])OP(=O)([O-])[O-])[C@@H](O)[C@H]1O
- L-glycero-alpha-D-manno-heptopyranose (MNXM59417; chebi:42976), C7H14O7, charge 0, SMILES OC[C@H](O)[C@H]1O[C@H](O)[C@@H](O)[C@@H](O)[C@@H]1O
- phosphate (MNXM9; chebi:43474), HO4P, charge -2, SMILES [H]OP(=O)([O-])[O-]
- ATP (MNXM3; chebi:30616), C10H12N5O13P3, charge -4, SMILES NC1=NC=NC2=C1N=CN2[C@@H]1O[C@H](COP(=O)([O-])OP(=O)([O-])OP(=O)([O-])[O-])[C@@H](O)[C@H]1O
- H2O (WATER; mnx:WATER), H2O, charge 0, SMILES [H]O[H]
EC numbers: 3.6.3.17 (Transferred entry: 7.5.2.8)

The same reaction in each source database:
- ModelSEED rxn18395 (monosaccharide-transporting ATPase; 3.6.3.17-RXN.ce.metaexp.CPD-12339_CPD-12339; ATP phosphohydrolase (monosaccharide-importing)): H2O [inside] + ATP [inside] + D-alpha-D-heptose [outside] = ADP [inside] + Phosphate [inside] + H+ [inside] + D-alpha-D-heptose [inside]
